Text mining of the figure suggests these Drosophila melanogaster genes: cer, SA1, sa, Csas, thi, et

Caption: Ganglioside induction scheme. The mammalian ganglioside synthesis pathway (left), Drosophila endogenous pathway (middle,), and Drosophila transgenic pathway (right, in this study). Filled boxes indicate sugar or SA donors. In vertebrates, the first ganglioside, GM3, is generated from glucosylceramide (GlcCer) via lactosylceramide (LacCer). In the Drosophila endogenous pathway, GlcCer is modified by the mannosyltransferase Egghead and the GlcNAc transferase Brainiac. We induced GM3 expression using transgenic (Tg) constructs and by feeding an SA donor to flies. In addition, the CMP-SA synthesis pathway is partially conserved in Drosophila (see Supplementary Fig. ).
Paper: Induction of ganglioside synthesis in Drosophila brain accelerates assembly of amyloid β protein. Yasutoyo Yamasaki, et al. Sci Rep. 2018;8:8345. PMC5974419, Figure 1
Pathway figure: Ganglioside induction scheme
